EMD: pathway-derived functional interactions
Reactome functional interaction network. Organism: Homo sapiens.

EMD acts on [catalysis, same complex, shared input] BAG6, GET4, SGTA, UBL4A.
EMD acts on and is acted on by [catalysis, same complex, shared input] GET3.
EMD acts on and is acted on by [catalysis, shared input] ALDH3A2, CYB5A, HMOX1, OTOF, SEC61B, SEC61G, SERP1, STX1A, STX5, UBE2J2, VAMP2, VAPA.
EMD is acted on by [catalysis] PRKCA, PRKCB, VRK1.
EMD is functionally linked, without direction, to [same complex, shared input] BANF1, CAMLG, GET1.
EMD is functionally linked, without direction, to [shared input] LMNA.